# Grainyhead-like transcription factor complex, GRHL1 complex
Organism: Homo sapiens
Complex Portal accession: CPX-910
Assembly: Homodimer

Transcription factor complex that determines the fate of epithelial cells, binding to cis-regulatory elements and controlling the expression of crucial genes during early embryonic development and tissue homeostasis. The complex controls the expression of a large number of tight-junction and adherens junction transmembrane proteins.

Properties: The DNA-binding domain contains an immunoglobulin-like core with two long, twisted antiparallel beta sheets

Gene Ontology: sequence-specific double-stranded DNA binding (GO:1990837); RNA polymerase II transcription regulator complex (GO:0090575); positive regulation of transcription by RNA polymerase II (GO:0045944); DNA-binding transcription activator activity, RNA polymerase II-specific (GO:0001228)

Components:
GRHL1 (Grainyhead-like protein 1 homolog, UniProt Q9NZI5), 2 copies

PDB structures: 5MPF
Evidence: physical interaction evidence used in manual assertion (ECO:0000353); intact:EBI-42469957
References: PMID 12175488, PMID 29309642